Pathway figure: Illustrating signaling components of the CLAVATA pathway
Paper: CLE peptide signaling in plant-microbe interactions. Satoru Nakagami, et al. Front Plant Sci. 2024;15(NA). PMC11538016, F1
Possible Homo sapiens genes, matched automatically to the figure's text: ERVW-4, EIF2B5, RTRAF, HM13, PHEX, SMCHD1, DNAJC22, CORIN, CRNKL1, MAPK1, MAPK3, MAPK11, MAPK12, MAPK13, MAPK14, MAPK8, MAPK9, MAPK10

Caption: Illustrating signaling components of the CLAVATA pathway. (A) CLV3 signaling in the shoot apical meristem. The CLV3 prepropeptide is processed by hydroxyproline (Hyp) O-arabinosyltransferases (HPATs), and presumably by a signal peptide peptidase (SPP), prolyl-4-hydroxylases (P4Hs) and subtilases (SBTs) in ER-Golgi, and then mature CLV3 peptide is secreted to the apoplast. The CLV3 peptide is recognized by plasma membrane-associated receptor complexes, which in turn, WUSCHEL (WUS) is repressed through heterotrimeric G proteins, receptor-like cytoplasmic kinases (RLCKs) PBS1-LIKEs (PBLs), phosphatases POLTERGEIST (POL) and POL-LIE 1 (PLL1), and MAPKs. Dashed lines indicate putative or indirect pathways. (B) A model of the CLV3 prepropeptide and CLV3 peptide. The CLV3 prepropeptide consists of the N-terminal signal peptide (SP), the C-terminal CLE domain, and the variable domain (VD) between SP and CLE. (C) Representative structures of CLE prepropeptides produced by plants and microbes. Figure adapted from images created with BioRender.com
